Seongomycin biosynthetic gene cluster from Actinomadura rubteroloni RB29 (MIBiG BGC0002924)

Organism: Actinomadura rubteroloni RB29 (NCBI taxon 1926885)
Biosynthetic class: PKS, Type II aromatic (ketide length 10; cyclases mdkD)
Locus: MTBP01000002, positions 91309-113286. Evidence linking the locus to the compound: Heterologous expression [doi:10.1039/D3RA05931F]
Annotation: completeness complete, quality high, entry retired (validation failed).

Compounds
- Seongomycin: also called (2R)-2-acetamido-3-(4, 9-trihydroxy-2-methyl-10-oxobenzo[b]fluoren-11-yl)sulfanylpropanoic acid, 5; C23H19NO7S, 453.5000 Da; class Polycyclic polyketide; SMILES CC1=CC2=C(C(=C1)O)C3=C(C4=C(C(=CC=C4)O)C(=O)C3=C2SC[C@@H](C(=O)O)NC(=O)C)O; bioactivity: antifungal at 50.0 µg/mL, anti-Gram-positive at 1.0 mg/mL, cytotoxic at 20.9 µg/mL; structure evidence: NMR [doi:10.1039/d3ra05931f]; database ids pubchem:136734298

Annotated genes
- mdkD (BTM25_RS11855): aromatase/cyclase
- mdkH (BTM25_RS11800): halogenase
- mdkR (BTM25_RS11805): TetR/AcrR family transcriptional regulator
- mdkR1 (BTM25_RS11810): MerR family transcriptional regulator
- mdkN (BTM25_RS11815): acyl-CoA carboxylase
- mdkO2 (BTM25_RS11825): FAD-dependent monooxygenase
- mdkI (BTM25_RS11830): TcmI family type II polyketide cyclase
- mdkA (BTM25_RS11835): Beta-ketoacyl synthase
- mdkB (BTM25_RS11840): ketosynthase chain-length factor
- mdkC (BTM25_RS11845): acyl carrier protein
- mdkE (BTM25_RS11850): short-chain dehydrogenase/reductase SDR
- mdkOR (BTM25_RS11860): FAD-dependent monooxygenase
- mdkT (BTM25_RS11865): Cation:proton antiporter
- mdkO3 (BTM25_RS11870): Flavin reductase family protein
- mdkN1 (BTM25_RS11875): acetyl-CoA carboxylase
- mdkT1 (BTM25_RS11880): MFS transporter
- mdkU1 (BTM25_RS11885): pyridoxamine 5'-phosphate oxidase family protein
- mdkX (BTM25_RS11890): Nuclear transport factor 2 family protein
- mdkO1 (BTM25_RS11895): FAD-dependent monooxygenase
- mdkG (BTM25_RS11900): Antibiotic biosynthesis monooxygenase
- mdkR2 (BTM25_RS11905): Response regulator transcription factor

References: doi:10.1039/D3RA05931F, doi:10.1039/d3ra05931f